Fungicides, Industrial
Oncorhynchus mykiss, Comparative Toxicogenomics Database, MeSH D005659

Fungicides, Industrial results in increased activity of protein:
- AHR (PMID 15820101)

Fungicides, Industrial results in increased expression of mRNA:
- CYP1A3 (PMID 15820101)

Interactions in context:
- Genistein inhibits the reaction [Fungicides, Industrial results in increased expression of CYP1A1 mRNA] (PMID 15820101)
- Staurosporine inhibits the reaction [Fungicides, Industrial results in increased expression of CYP1A5 mRNA] (PMID 15820101)
